ITK (IL2-inducible T-cell kinase)
Signalling relations curated in SPIKE. Organism: Homo sapiens.

- Downstream: ITK activates (+) LAT by phosphorylation [Perez-Villar 2002, PMID 12186560]
- Downstream: ITK activates (+) PLCG2 by phosphorylation [Humphries 2004, PMID 15184383]
- Downstream: ITK activates (+) PLCG1 by phosphorylation [Humphries 2004, PMID 15184383]
- Interacts with: ERBB2 [PMID 16273093]; ALK (Y2H) [PMID 17145710]; LCP2 [PMID 10556826, 10636929]; KPNA1 (IP) [PMID 16713569]; HNRNPK (IP) [PMID 8810341, 16713569]; SPRR2A [PMID 18155796]; ERBB3 [PMID 16273093]; VAV1 [PMID 15661896]; FYN (IP) [PMID 16713569]; G3BP1 (IP) [PMID 15743820]